MNXR206287: reaction in the MetaNetX namespace

Reaction: 2-oxoglutarate (MNXM1368744) + Procollagen L-lysine (MNXM1564057) + O2 (MNXM735438) = CO2 (MNXM13) + succinate (MNXM25) + (5R)-5-hydroxy-L-lysine (MNXM730023)
Not balanced or not checked.

The same reaction in each source database:
- VMH PCLYSOX: O2 + 2-Oxoglutarate + Procollagen L-lysine => Carbon dioxide + Succinate + erythro-5-hydroxy-L-lysinium(1+)
